MNXR105626: Y+LAT2 Utilized transport

Reaction: L-threonine (MNXM142) [side 1] + Na(+) (MNXM27) [side 2] + glycine (MNXM29) [side 2] = L-threonine (MNXM142) [side 2] + Na(+) (MNXM27) [side 1] + glycine (MNXM29) [side 1]
Mass and charge balanced. Transport between compartments.
Compounds:
- L-threonine (MNXM142; chebi:57926), C4H9NO3, charge 0, SMILES C[C@@H](O)[C@H]([NH3+])C(=O)[O-]
- Na(+) (MNXM27; chebi:29101), Na, charge 1, SMILES [Na+]
- glycine (MNXM29; chebi:57305), C2H5NO2, charge 0, SMILES [NH3+]CC(=O)[O-]

The same reaction in each source database:
- BiGG r1684 (Y+LAT2 Utilized transport): Glycine [cytosol] + Sodium [cytosol] + L-Threonine [extracellular] = L-Threonine [cytosol] + Glycine [extracellular] + Sodium [extracellular]
- VMH r1684: Sodium [extracellular] + Glycine [extracellular] + L-threonine [cytosol] => Sodium [cytosol] + Glycine [cytosol] + L-threonine [extracellular]
